PMID:23913272-KRC Plekha8
GO-CAM causal activity model. Organism: Mus musculus.
Gene products: Plekha8

Activities in causal order:
1. glycosphingolipid binding, enabled by Plekha8 [mutant phenotype: PMID 23913272]
   RO:0002400: glucosylceramide [PMID 23913272]
   occurs in: cis-Golgi network membrane [PMID 23913272]
   part of: sphingolipid transfer activity [PMID 23913272]
2. sphingolipid transfer activity, enabled by Plekha8 [mutant phenotype: PMID 23913272]
   GOREL:0002010: glucosylceramide
   provides input for step 3 (globoside biosynthetic process) [mutant phenotype: PMID 23913272]
3. globoside biosynthetic process
   occurs in: trans-Golgi network [PMID 23913272]
4. phosphatidylinositol-4-phosphate binding, enabled by Plekha8 [direct assay: PMID 23913272]
   occurs in: trans-Golgi network [PMID 23913272]